MiR-21 and miR-17~92 promote cyst growth
Modulation of Polycystic Kidney Disease by non-coding RNAs. Harini Ramalingam, et al. Cell Signal. ;71:109548-109548. PMC7183876, F2

A. The cAMP/CREB pathway promotes miR-21 transcription via its unique promoter located in the intron of Tmem49. The mature miR-21 inhibits PDCD4 activity resulting in reduced apoptosis of cystic epithelial cells. miR-21 also inhibits PPARa mediated oxidative phosphorylation. RG-012 is an anti-miR that inhibits miR-21 activity. B. The miR-17 miRNA family is derived from the miR-17~92 and two other paralogous miRNA clusters. c-Myc promotes the transcription of the miR-17~92 cluster. The miR-17 family consists of miR-17, miR-20a, miR-20b, miR-106a, miR-106b and miR-93. These miRNAs have the same seed sequence and directly inhibit PKD1, PKD2, and PPARa. RGLS4326 is an anti-miR drug that inhibits the miR-17 family.

Possible Homo sapiens genes, matched automatically to the figure's text: PDCD4, PPARA, MTOR, PKD2, PKD1
